Rac signaling in breast cancer: A tale of GEFs and GAPs
Rac signaling in breast cancer: A tale of GEFs and GAPs. Eva Wertheimer, et al. Cell Signal. ;24(2):353-362. PMC3312797, F2

Rac is activated by tyrosine-kinase receptors (RTKs), GPCRs, integrins and stress. Rac activation promotes changes related to cytoskeleton reorganization (left) and other responses (right) through multiple mediators. Rac-GTP induces the activation of WAVE through either Irsp53 or Nap125-PIR121 complexes. WAVE activates Arp2/3, leading to changes in actin cytoskeleton necessary for ruffle formation and cell migration. Rac also activates PAK, which exerts its effects through Arp2/3 and LIMK activation or MLCK inhibition. In addition, Rac forms part of the NADPH oxidase complex that generates reactive oxygen species. Rac/PAK activates MAPKs implicated in stress response, mitogenesis, and survival.
